Ortholog: toxin GhoT
KEGG ortholog K18839
Symbol: ghoT

Genes in model organisms
- Escherichia coli K-12 MG1655: ghoT
